Relations of Homo sapiens TAC3 in Comparative Toxicogenomics Database, through Pathway Commons
This database curates links between chemicals and genes. Its gene-to-gene pairs are inferred by rule, often only because both genes are linked to the same chemical, so the cited papers may not show a direct effect.

TAC3 has its expression controlled by NOG [PMID 27188386]; REST.
TAC3 has its state changed by ATOX1 [PMID 23875773, 32278528]; ATP7A [PMID 11350187, 14985339, 15467011, 15923132, 21336677, 23345593 and 5 more]; ATP7B [PMID 16549536, 23875773, 24368744, 24522273, 32278528]; CLDN3 [PMID 23053666, 23875773]; CLDN4 [PMID 23053666, 23875773]; MTHFR [PMID 23875773, 24583748]; SCO1 [PMID 21563821, 23875773]; SCO2 [PMID 21563821, 23345593, 23875773]; SELENBP1 [PMID 23720494, 23875773]; SLC31A1 [PMID 23875773, 25594011, 32278528]; SLC31A2 [PMID 23875773, 24522273]; SMIM1 [PMID 23720494, 23875773].
TAC3 is affected by 5-aza-2'-deoxycytidine [PMID 23300844]; Arsenic [PMID 25304211]; BKM120 [PMID 36139627]; CGP 52608 [PMID 28238834]; Copper; S-(1,2-dichlorovinyl)-L-cysteine [PMID 35811015]; aflatoxin B1 [PMID 22100608, 27153756]; amphotericin B [PMID 28534445]; aristolochic acid A [PMID 33212167]; benzo[a]pyrene [PMID 27901495]; benzo[a]pyrene diol epoxide I [PMID 20382639]; butanal [PMID 26079696]; cadmium atom [PMID 24376830]; carbamazepine [PMID 19539370, 25979313]; cisplatin [PMID 23300844]; cytarabine [PMID 21198554]; dorsomorphin [PMID 27188386]; entinostat [PMID 27188386]; lipopolysaccharide [PMID 35811015]; methylmercury chloride [PMID 28001369, 34089799]; nickel sulfate [PMID 16780908]; phenylmercury acetate [PMID 26272509, 27188386]; silicon dioxide [PMID 25895662]; sotorasib [PMID 36139627]; trametinib [PMID 36139627].
TAC3 is affected by triclosan [PMID 30510588]; valproic acid [PMID 23179753, 25979313, 26272509, 27188386, 29154799].
TAC3 is in a complex with RORA.